Reaction: Lactose + GDP-L-fucose <-> GDP + 2'-Fucosyllactose (SABIO-RK)
MetaNetX Reaction: MNXR172287

Homo sapiens: Hexosyltransferases (EC 2.4.1).
  GDP-L-fucose + Lactose => 2'-Fucosyllactose + GDP; rate law Michaelis-Menten; pH 7, 37 °C; concentration(GDP-L-fucose) 0.00015 M, Km(Lactose) 0.031 M, Vmax 6.111e-12 to 7.778e-12 mol s^-1 g^-1, concentration(Lactose) 0 to 0.007 M, concentration(unknown compound) 40 to 60 mg/ml
Mus musculus: type 2 galactoside ?-(1,2)-fucosyltransferase (EC 2.4.1.344), Fut1 (O09160). Source: Molecular cloning, chromosomal assignment and tissue-specific expression of a murine alpha(1,2)fucosyltransferase expressed in thymic and epididymal epithelial cells (PMID 9355741).
  Lactose + GDP-L-fucose => GDP + 2'-Fucosyllactose; rate law Michaelis-Menten; recombinant; pH 6.1, 37 °C; concentration(GDP-L-fucose) 3e-06 M, concentration(Lactose) 0.0002 to 0.05 M, Km(Lactose) 0.0089 M